Pathway: UDP-N-acetyl-alpha-D-glucosamine biosynthesis
Organism: Bacillus subtilis (strain 168)

Class: Nucleotide-sugar biosynthesis

Sub-pathway: N-acetyl-alpha-D-glucosamine 1-phosphate from alpha-D-glucosamine 6-phosphate (route II)
Step 2 of 2: Bifunctional protein GlmU, gene glmU (BSU00500), UniProt P14192, EC 2.7.7.23, 2.3.1.157
  alpha-D-glucosamine 1-phosphate + acetyl-CoA = N-acetyl-alpha-D-glucosamine 1-phosphate + CoA + H(+) [RHEA:13725]
  N-acetyl-alpha-D-glucosamine 1-phosphate + UTP + H(+) = UDP-N-acetyl-alpha-D-glucosamine + diphosphate [RHEA:13509]
  Cofactors: Mg(2+)
  Location: Cytoplasm
  Evidence for the pathway: by sequence model

Sub-pathway: UDP-N-acetyl-alpha-D-glucosamine from N-acetyl-alpha-D-glucosamine 1-phosphate
Step 1 of 1: Bifunctional protein GlmU, gene glmU (BSU00500), UniProt P14192, EC 2.7.7.23, 2.3.1.157
  alpha-D-glucosamine 1-phosphate + acetyl-CoA = N-acetyl-alpha-D-glucosamine 1-phosphate + CoA + H(+) [RHEA:13725]
  N-acetyl-alpha-D-glucosamine 1-phosphate + UTP + H(+) = UDP-N-acetyl-alpha-D-glucosamine + diphosphate [RHEA:13509]
  Cofactors: Mg(2+)
  Location: Cytoplasm
  Evidence for the pathway: by sequence model
